MNXR200980: reaction in the MetaNetX namespace

Reaction: 1,2-di-(9Z-octadecenoyl)-sn-glycero-3-phosphocholine (MNXM1364449) + 1'-[1,2-di-(9Z-octadecenoyl)-sn-glycero-3-phospho]-3'-[1-(9Z-octadecenoyl)-sn-glycero-3-phospho]-glycerol (MNXM146031) = 1-(9Z-octadecenoyl)-sn-glycero-3-phosphocholine (MNXM728252) + 1',3'-bis[1,2-di-(9Z-octadecenoyl)-sn-glycero-3-phospho]-glycerol (MNXM83990)
Mass and charge balanced.
Compounds:
- 1,2-di-(9Z-octadecenoyl)-sn-glycero-3-phosphocholine (MNXM1364449; chebi:74669), C44H84NO8P, charge 0, SMILES CCCCCCCC/C=C\CCCCCCCC(=O)OC[C@H](COP(=O)([O-])OCC[N+](C)(C)C)OC(=O)CCCCCCC/C=C\CCCCCCCC
- 1'-[1,2-di-(9Z-octadecenoyl)-sn-glycero-3-phospho]-3'-[1-(9Z-octadecenoyl)-sn-glycero-3-phospho]-glycerol (MNXM146031; chebi:77259), C63H116O16P2, charge -2, SMILES CCCCCCCC/C=C\CCCCCCCC(=O)OC[C@@H](O)COP(=O)([O-])OCC(O)COP(=O)([O-])OC[C@@H](COC(=O)CCCCCCC/C=C\CCCCCCCC)OC(=O)CCCCCCC/C=C\CCCCCCCC
- 1-(9Z-octadecenoyl)-sn-glycero-3-phosphocholine (MNXM728252; chebi:28610), C26H52NO7P, charge 0, SMILES CCCCCCCC/C=C\CCCCCCCC(=O)OC[C@@H](O)COP(=O)([O-])OCC[N+](C)(C)C
- 1',3'-bis[1,2-di-(9Z-octadecenoyl)-sn-glycero-3-phospho]-glycerol (MNXM83990; chebi:77253), C81H148O17P2, charge -2, SMILES CCCCCCCC/C=C\CCCCCCCC(=O)OC[C@H](COP(=O)([O-])OCC(O)COP(=O)([O-])OC[C@@H](COC(=O)CCCCCCC/C=C\CCCCCCCC)OC(=O)CCCCCCC/C=C\CCCCCCCC)OC(=O)CCCCCCC/C=C\CCCCCCCC

The same reaction in each source database:
- Rhea 67764: 1',3'-bis[1,2-di-(9Z-octadecenoyl)-sn-glycero-3-phospho]-glycerol + 1-(9Z-octadecenoyl)-sn-glycero-3-phosphocholine = 1'-[1,2-di-(9Z-octadecenoyl)-sn-glycero-3-phospho]-3'-[1-(9Z-octadecenoyl)-sn-glycero-3-phospho]-glycerol + 1,2-di-(9Z-octadecenoyl)-sn-glycero-3-phosphocholine
